Relations of Homo sapiens MIR5680 in Comparative Toxicogenomics Database, through Pathway Commons

MIR5680 is affected by bisphenol A [PMID 31601247]; fulvestrant [PMID 31601247].